Organism: Homo sapiens

Complexes listed under this subunit:
- HT_DM_Cluster425: HS6ST1, PLD3, HS6ST3, [this subunit], PLD5, PLD4, HS6ST2 [Compleat; PMID 22036573]

Subunit: NDUFAF2